Biotin biosynthesis in Prochlorococcus marinus (strain SARG / CCMP1375 / SS120)

Class: Cofactor biosynthesis

Sub-pathway: biotin from 7,8-diaminononanoate
Step 2 of 2: Biotin synthase, gene bioB (Pro_1102), UniProt Q7VBJ0, EC 2.8.1.6
  (4R,5S)-dethiobiotin + (sulfur carrier)-SH + 2 reduced [2Fe-2S]-[ferredoxin] + 2 S-adenosyl-L-methionine = (sulfur carrier)-H + biotin + 2 5'-deoxyadenosine + 2 L-methionine + 2 oxidized [2Fe-2S]-[ferredoxin] [RHEA:22060]
  Cofactors: [4Fe-4S] cluster, [2Fe-2S] cluster
  Evidence for the pathway: by sequence model
